CA9 (Homo sapiens): relations recorded in Recon X
Pathway Commons derived these pairs by rule from the database's reactions. Any PMIDs belong to those reactions, and may not test the pair.

CA9 catalyses a step that follows the step catalysed by ABTB2 [PMID 1657986, 7574487, 11101628, 11172051, 11676494, 12054464 and 1 more]; ALDH1L1 [PMID 7574487, 11101628, 11172051, 11676494, 14600151]; AQP8 [PMID 7574487, 11101628, 11172051, 11676494, 14600151, 15749715]; CAT [PMID 1657986, 7574487, 11101628, 11172051, 11676494, 12054464 and 1 more]; ITPA [PMID 7574487, 10727395, 11101628, 11172051, 11676494, 14600151]; RRM1 [PMID 7574487, 11101628, 11172051, 11676494, 14600151, 14722772]; RRM2 [PMID 7574487, 11101628, 11172051, 11676494, 14600151, 14722772]; RRM2B [PMID 7574487, 11101628, 11172051, 11676494, 14600151, 14722772]; SLC11A2 [PMID 7574487, 11076394, 11076396, 11101628, 11172051, 11676494 and 2 more]; SLC13A3 [PMID 7574487, 11076394, 11076396, 11101628, 11172051, 11676494 and 2 more]; SLC4A1 [PMID 1311094, 2111324, 2594752, 3015590, 7506871, 7530501 and 31 more]; SLC4A10 [PMID 7574487, 11101628, 11172051, 11676494, 14600151, 14722772]; SLC4A2 [PMID 1311094, 2111324, 2594752, 3015590, 7506871, 7530501 and 31 more]; SLC4A7 [PMID 1311094, 2111324, 7574487, 7625839, 9054574, 9235899 and 26 more]; SLC4A8 [PMID 7574487, 11101628, 11133997, 11172051, 11676494, 14600151 and 1 more]; SLC4A9 [PMID 1311094, 2111324, 7574487, 7625839, 9054574, 9235899 and 26 more]; SLC5A1 [PMID 2490366, 7574487, 8063771, 11024018, 11034615, 11101628 and 4 more]; SLC7A9 [PMID 7574487, 11076394, 11076396, 11101628, 11172051, 11676494 and 2 more]; SLCO1A2 [PMID 7574487, 8787677, 9007731, 9334206, 11101628, 11172051 and 3 more]; SLCO1B1 [PMID 7574487, 9007731, 9334206, 10358072, 11101628, 11172051 and 3 more]; SLCO1C1 [PMID 7574487, 9007731, 9334206, 11101628, 11172051, 11676494 and 2 more]; SLCO2A1 [PMID 7574487, 8787677, 9334206, 11101628, 11172051, 11676494 and 2 more]; SLCO2B1 [PMID 7574487, 9007731, 9334206, 11101628, 11172051, 11676494 and 2 more]; SLCO3A1 [PMID 7574487, 8787677, 9007731, 9334206, 11101628, 11172051 and 3 more]; SLCO4A1 [PMID 7574487, 8787677, 9007731, 9334206, 11101628, 11172051 and 3 more].
CA9 catalyses a step that precedes the step catalysed by ACACA [PMID 7574487, 11101628, 11172051, 11676494, 14600151]; ACACB [PMID 7574487, 11101628, 11172051, 11676494, 14600151]; AQP8 [PMID 7574487, 11101628, 11172051, 11676494, 14600151, 15749715]; ATP6V0A1 [PMID 7574487, 10224039, 11101628, 11172051, 11676494, 12628346 and 1 more]; ATP6V0A2 [PMID 7574487, 10224039, 11101628, 11172051, 11676494, 12628346 and 1 more]; ATP6V0A4 [PMID 7574487, 10224039, 11101628, 11172051, 11676494, 12628346 and 1 more]; ATP6V0B [PMID 7574487, 10224039, 11101628, 11172051, 11676494, 12628346 and 1 more]; ATP6V0C [PMID 7574487, 10224039, 11101628, 11172051, 11676494, 12628346 and 1 more]; ATP6V0D1 [PMID 7574487, 10224039, 11101628, 11172051, 11676494, 12628346 and 1 more]; ATP6V0D2 [PMID 7574487, 10224039, 11101628, 11172051, 11676494, 12628346 and 1 more]; ATP6V0E1 [PMID 7574487, 10224039, 11101628, 11172051, 11676494, 12628346 and 1 more]; ATP6V1A [PMID 7574487, 10224039, 11101628, 11172051, 11676494, 12628346 and 1 more]; ATP6V1B1 [PMID 7574487, 10224039, 11101628, 11172051, 11676494, 12628346 and 1 more]; ATP6V1B2 [PMID 7574487, 10224039, 11101628, 11172051, 11676494, 12628346 and 1 more]; ATP6V1C1 [PMID 7574487, 10224039, 11101628, 11172051, 11676494, 12628346 and 1 more]; ATP6V1C2 [PMID 7574487, 10224039, 11101628, 11172051, 11676494, 12628346 and 1 more]; ATP6V1D [PMID 7574487, 10224039, 11101628, 11172051, 11676494, 12628346 and 1 more]; ATP6V1E1 [PMID 7574487, 10224039, 11101628, 11172051, 11676494, 12628346 and 1 more]; ATP6V1E2 [PMID 7574487, 10224039, 11101628, 11172051, 11676494, 12628346 and 1 more]; ATP6V1F [PMID 7574487, 10224039, 11101628, 11172051, 11676494, 12628346 and 1 more]; ATP6V1G1 [PMID 7574487, 10224039, 11101628, 11172051, 11676494, 12628346 and 1 more]; ATP6V1G2 [PMID 7574487, 10224039, 11101628, 11172051, 11676494, 12628346 and 1 more]; ATP6V1G3 [PMID 7574487, 10224039, 11101628, 11172051, 11676494, 12628346 and 1 more]; ATP6V1H [PMID 7574487, 10224039, 11101628, 11172051, 11676494, 12628346 and 1 more]; CAD [PMID 7574487, 11101628, 11172051, 11676494, 14600151].
CA9 catalyses a step that precedes the step catalysed by GNE [PMID 4310599, 7574487, 11101628, 11172051, 11278832, 11676494 and 1 more]; ITPA [PMID 7574487, 10727395, 11101628, 11172051, 11676494, 14600151]; SLC11A2 [PMID 7574487, 11076394, 11076396, 11101628, 11172051, 11676494 and 2 more]; SLC13A3 [PMID 7574487, 11076394, 11076396, 11101628, 11172051, 11676494 and 2 more]; SLC26A1 [PMID 7574487, 11101628, 11172051, 11676494, 12759755, 14600151]; SLC26A11 [PMID 7574487, 11101628, 11172051, 11676494, 12759755, 14600151]; SLC26A2 [PMID 7574487, 11101628, 11172051, 11676494, 12759755, 14600151]; SLC26A3 [PMID 7574487, 11101628, 11172051, 11676494, 12759755, 14600151]; SLC26A7 [PMID 7574487, 11101628, 11172051, 11676494, 12759755, 14600151]; SLC26A9 [PMID 7574487, 11101628, 11172051, 11676494, 12759755, 14600151]; SLC4A1 [PMID 7574487, 11101628, 11172051, 11302728, 11676494, 12027221 and 2 more]; SLC4A10 [PMID 7574487, 11101628, 11172051, 11676494, 14600151, 14722772]; SLC4A2 [PMID 7574487, 11101628, 11172051, 11302728, 11676494, 12027221 and 2 more]; SLC4A7 [PMID 7574487, 10993873, 11101628, 11172051, 11676494, 11875267 and 2 more]; SLC4A8 [PMID 7574487, 11101628, 11172051, 11676494, 14600151, 14722772]; SLC4A9 [PMID 7574487, 11101628, 11172051, 11302728, 11676494, 12027221 and 2 more]; SLC5A1 [PMID 2490366, 7574487, 8063771, 11024018, 11034615, 11101628 and 4 more]; SLC7A9 [PMID 7574487, 11076394, 11076396, 11101628, 11172051, 11676494 and 2 more]; SLCO1A2 [PMID 7574487, 8787677, 9007731, 9334206, 11101628, 11172051 and 3 more]; SLCO1B1 [PMID 7574487, 9007731, 9334206, 10358072, 11101628, 11172051 and 3 more]; SLCO1C1 [PMID 7574487, 9007731, 9334206, 11101628, 11172051, 11676494 and 2 more]; SLCO2A1 [PMID 7574487, 8787677, 9334206, 11101628, 11172051, 11676494 and 2 more]; SLCO2B1 [PMID 7574487, 9007731, 9334206, 11101628, 11172051, 11676494 and 2 more]; SLCO3A1 [PMID 7574487, 8787677, 9007731, 9334206, 11101628, 11172051 and 3 more]; SLCO4A1 [PMID 7574487, 8787677, 9007731, 9334206, 11101628, 11172051 and 3 more].
CA9 catalyses a step that precedes the step catalysed by TCIRG1 [PMID 7574487, 10224039, 11101628, 11172051, 11676494, 12628346 and 1 more].
CA9 controls consumption of carbon dioxide [PMID 7574487, 11101628, 11172051, 11676494, 14600151]; hydrogencarbonate [PMID 1311094, 2111324, 7574487, 7625839, 9054574, 9336012 and 14 more]; water [PMID 7574487, 11101628, 11172051, 11676494, 14600151].
CA9 controls production of carbon dioxide [PMID 1311094, 2111324, 7574487, 7625839, 9054574, 9336012 and 14 more]; hydrogencarbonate [PMID 7574487, 11101628, 11172051, 11676494, 14600151]; water [PMID 1311094, 2111324, 7574487, 7625839, 9054574, 9336012 and 14 more].
CA9 controls transport of the chemical decanoate [PMID 16858612].